SLC35D1 (Homo sapiens): relations recorded in HumanCyc
These relations were computed from reaction records, so a cited paper may support only one of the underlying steps.

SLC35D1 catalyses a step that precedes the step catalysed by EXT1 [PMID 9620772, 9756849]; EXT2 [PMID 9620772, 9756849]; HAS1; HAS2 [PMID 8651928, 8798477, 8798544, 9083017, 11322953, 12512858]; HAS3 [PMID 8651928, 8798477, 8798544, 9083017, 11322953, 12512858]; UGT1A4 [PMID 1339448, 1634050, 1898728, 2229315, 2627761, 3082969 and 24 more]; UGT1A8 [PMID 8687483, 11322953, 16258079, 17875670]; UGT2B11 [PMID 1339448, 1352209, 2229315, 2249376, 2627761, 3090812 and 20 more]; UXS1.
SLC35D1 controls transport of the chemical UDP-N-acetyl-D-galactosamine(2-) [PMID 11322953]; UDP-alpha-D-glucuronate(3-) [PMID 11322953].